Phosphoproteome analysis with equal loading TMT11 provides a comprehensive overview of cancer-relevant pathways
Comprehensive micro-scaled proteome and phosphoproteome characterization of archived retrospective cancer repositories. Corinna Friedrich, et al. Nat Commun. 2021;12:3576. PMC8196151, F3

a Most key components of the PI3K-AKT signaling pathway were covered by equal loading TMT on a global proteome (shown in magenta) and phosphoproteome (shown in orange) level. PI3K-Akt signaling pathway was adapted from KEGG pathway hsa04151. b Log10 reporter ion intensity distribution over all phosphosites that were quantified in equal loading TMT. Lung cancer-relevant phosphoproteins are indicated by gene names. A coverage of 15,015 and 15,486 phosphosites was achieved for the two replicates (overlap of 14,133 phosphosites).

Text mining of the figure suggests these Homo sapiens genes: BCR, CD19, RAC1, MTOR, EGFR, SMARCA2, BRAF, PTEN, PDK1, ERBB2, TP63, CUL3, ARAF, NKX2-1, BAD, CASP9, RXRA, MDM2, NFE2L2, GSK3B, TP53, DSG3, BRCA1, MYC, NQO1, CCND1, RBL2
Text mining of the figure suggests these Mus musculus genes: Bcr, Cd19, Rac1, Mtor, Egfr, Smarca2, Braf, Pten, Pdk1, Erbb2, Akt3, Cul3, Araf, Nkx2-1, Bad, Casp9, Rxra, Mdm2, Nfe2l2, Gsk3b, Akt2, Dsg3, Brca1, Myc, Nqo1, Ccnd1, Rbl2, Fasl
